pimaradiene synthase
Rhea reaction RHEA:42984

Enzyme classification: EC 4.2.3.147, pimaradiene synthase
Equation: (+)-copalyl diphosphate = (-)-pimara-8(14),15-diene + diphosphate
Left side:
- (+)-copalyl diphosphate [5α,9α,10β-labda-8(20),13-dien-15-yl diphosphate(3−)]: CHEBI:58635; formula C20H33O7P2, charge -3; SMILES C=C1CC[C@H]2C(C)(C)CCC[C@]2(C)[C@H]1CC/C(C)=C/COP(=O)([O-])OP(=O)([O-])[O-]
Right side:
- (-)-pimara-8(14),15-diene [pimara-8(14),15-diene]: CHEBI:8210; formula C20H32, charge 0; SMILES C=C[C@@]1(C)C=C2CC[C@H]3C(C)(C)CCC[C@]3(C)[C@H]2CC1
- diphosphate [diphosphate(3−)]: CHEBI:33019; formula HO7P2, charge -3; SMILES O=P([O-])([O-])OP(=O)([O-])O
Reaction SMILES (left to right): [H][C@@]12CCC(=C)[C@H](CC/C(C)=C/COP(=O)([O-])OP(=O)([O-])[O-])[C@@]1(C)CCCC2(C)C>>[H][C@]12CC[C@@](C)(C=C)C=C1CC[C@@]1([H])C(C)(C)CCC[C@]21C.O=P([O-])([O-])OP(=O)([O-])O
Status: approved, chemically balanced.
Cross-references: MetaCyc RXN-15704; KEGG R06299

Enzymes curated in Swiss-Prot (2 proteins, 2 organisms):
- Pinus banksiana (Jack pine) (Pinus divaricata): TPS-mPim1, Monofunctional pimaradiene synthase (M4HY08; experimental; PMID:23370714)
- Pinus contorta (Shore pine) (Lodgepole pine): TPS-mPim1, Monofunctional pimaradiene synthase (M4HYC8; experimental; PMID:23370714)

Literature: PMID:23370714
